Transcription factor: NR5A2 (nuclear receptor subfamily 5 group A member 2)
Organism: Homo sapiens
Source: CollecTRI
Content: signed transcription factor to target gene interactions collected from curated and text-mined resources

Activated targets (24):
- CYP17A1 (cytochrome P450 family 17 subfamily A member 1): GEREDB; PMID 17723227, 19359379
- GNRHR (gonadotropin releasing hormone receptor): ExTRI, GEREDB; PMID 17293441
- CCNE1 (cyclin E1): ExTRI, NTNU curated, TRRUST; PMID 15327767, 19041685
- HNF1A (HNF1 homeobox A): ExTRI, NTNU curated; PMID 11145965
- ABCG5 (ATP binding cassette subfamily G member 5): ExTRI, NTNU curated, TRRUST; PMID 15121760
- CCND1 (cyclin D1): ExTRI, GEREDB; PMID 15327767
- SCARB1 (scavenger receptor class B member 1): ExTRI, GEREDB; PMID 12446566, 16168958
- SULF1 (sulfatase 1): GEREDB; PMID 16996052
- STAR (steroidogenic acute regulatory protein): ExTRI, GEREDB, SIGNOR, TRRUST; PMID 15181096, 18628394, 19022561, 19455657
- POU5F1 (POU class 5 homeobox 1): ExTRI, GEREDB, NTNU curated; PMID 15831456, 20734354, 20943815, 23000165
- NR0B2 (nuclear receptor subfamily 0 group B member 2): ExTRI, GEREDB, NTNU curated; PMID 10409629, 11518759, 11705994, 14627819, 17204240, 20375098, 20460755, 24498423
- ABCG8 (ATP binding cassette subfamily G member 8): ExTRI, NTNU curated, TRRUST; PMID 15121760
- CYP19A1 (cytochrome P450 family 19 subfamily A member 1): ExTRI, NTNU curated, SIGNOR, TRRUST; PMID 11927588, 12672674, 12865342, 14593077, 14736734, 15026173, 15094793, 16019206, 16109788, 16357189, 17394235, 19022561 and 7 more
- CETP (cholesteryl ester transfer protein): ExTRI, NTNU curated, TRRUST; PMID 11331284
- DIAPH2 (diaphanous related formin 2): GEREDB; PMID 10882130
- HSD3B2 (hydroxy-delta-5-steroid dehydrogenase, 3 beta- and steroid delta-isomerase 2): ExTRI, SIGNOR, TRRUST; PMID 14671206, 15928316, 19022561, 23874725
- IL1RN (interleukin 1 receptor antagonist): ExTRI, NTNU curated; PMID 17158876
- NR5A2 (nuclear receptor subfamily 5 group A member 2): ExTRI, NTNU curated, TRRUST; PMID 11590139, 11668176, 12853459, 14593077, 18191017, 18628394, 23689136, 8666201
- SLC10A2 (solute carrier family 10 member 2): ExTRI, GOA, TRRUST; PMID 12456679
- GREB1 (growth regulating estrogen receptor binding 1): ExTRI, NTNU curated; PMID 22359603
- CYP11B1 (cytochrome P450 family 11 subfamily B member 1): DoRothEA-A, HTRI, SIGNOR, TRRUST; PMID 11564608
- LHB (luteinizing hormone subunit beta): ExTRI, NTNU curated; PMID 16087728, 21571865, 23536856, 9614069
- FASN (fatty acid synthase): NTNU curated; PMID 17522048
- CEL (carboxyl ester lipase): ExTRI, HTRI, NTNU curated; PMID 12853459

Repressed targets (3):
- SAA1 (serum amyloid A1): GEREDB; PMID 16943422
- CYP7A1 (cytochrome P450 family 7 subfamily A member 1): ExTRI, GEREDB, IntAct, NTNU curated; PMID 10359768, 11030332, 11518759, 15143151, 15205472, 16049268, 17690173, 18323469, 20375098, 21963511, 23038264
- FGB (fibrinogen beta chain): GEREDB; PMID 16943422

Targets with no sign in the literature, counted as activated by default (38):
- ABCB11 (ATP binding cassette subfamily B member 11): ExTRI, TRRUST; PMID 18270374
- ILF3 (interleukin enhancer binding factor 3): ExTRI; PMID 21554248
- HNF4A (hepatocyte nuclear factor 4 alpha): ExTRI, GEREDB; PMID 10799577, 12069850
- AQP1 (aquaporin 1 (Colton blood group)): ExTRI; PMID 24049078
- UQCRB (ubiquinol-cytochrome c reductase binding protein): ExTRI; PMID 7948033
- NOS1 (nitric oxide synthase 1): NTNU curated; PMID 12456803
- SF1 (splicing factor 1): ExTRI; PMID 23537609
- CYP8B1 (cytochrome P450 family 8 subfamily B member 1): ExTRI; PMID 10747975, 12069850, 18323469
- INHA (inhibin subunit alpha): NTNU curated; PMID 10628748
- UQCRQ (ubiquinol-cytochrome c reductase complex III subunit VII): ExTRI; PMID 1317009, 7588747, 8212892
- ALAS1 (5'-aminolevulinate synthase 1): ExTRI; PMID 23024262
- PRMT1 (protein arginine methyltransferase 1): ExTRI; PMID 21554248
- ESR1 (estrogen receptor 1): ExTRI; PMID 20607599, 22359603, 24049078
- PTGDS (prostaglandin D2 synthase): ExTRI; PMID 17439953
- TFF1 (trefoil factor 1): ExTRI; PMID 24049078
- INSL3 (insulin like 3): ExTRI; PMID 16467267
- CYP11A1 (cytochrome P450 family 11 subfamily A member 1): ExTRI, TRRUST; PMID 15613430, 19067654
- DDC (dopa decarboxylase): GEREDB; PMID 14599504
- AFP (alpha fetoprotein): ExTRI; PMID 12865342, 8668203
- GBA2 (glucosylceramidase beta 2): ExTRI; PMID 11574686
- ABCC3 (ATP binding cassette subfamily C member 3): ExTRI; PMID 11590139, 12837754
- SLC51B (SLC51 subunit beta): ExTRI; PMID 16357058
- NCOR2 (nuclear receptor corepressor 2): ExTRI; PMID 14515206
- ADIPOQ (adiponectin, C1Q and collagen domain containing): ExTRI, NTNU curated; PMID 12829629, 16803864
- GDF3 (growth differentiation factor 3): ExTRI; PMID 21924763
- PRKAA1 (protein kinase AMP-activated catalytic subunit alpha 1): ExTRI; PMID 23074219
- AKR1A1 (aldo-keto reductase family 1 member A1): ExTRI; PMID 8164672
- PRKACA (protein kinase cAMP-activated catalytic subunit alpha): ExTRI; PMID 16109788
- KISS1 (KiSS-1 metastasis suppressor): ExTRI; PMID 23504956
- APOM (apolipoprotein M): ExTRI, NTNU curated; PMID 17977826
- SIRT1 (sirtuin 1): ExTRI; PMID 20375098
- KL (klotho): ExTRI; PMID 7948033
- ARG1 (arginase 1): ExTRI; PMID 15218078
- NR0B1 (nuclear receptor subfamily 0 group B member 1): ExTRI; PMID 20937355
- CR1 (complement C3b/C4b receptor 1 (Knops blood group)): ExTRI; PMID 23129342
- CDKN2A (cyclin dependent kinase inhibitor 2A): ExTRI; PMID 18571787
- GCK (glucokinase): ExTRI; PMID 22847241
- SLC51A (solute carrier family 51 member A): ExTRI; PMID 16357058, 18403943
